Caption: Targeting the NOTCH signaling pathway. NOTCH signaling can be targeted by monoclonal antibodies mAbs that are directed against the NOTCH extra cellular domain (NECD). Other mechanisms of NOTCH inhibition include the targeting by γ-secretase inhibitors that block γ-secretase, thus inhibiting the cleavage of NICD, which is necessary for nuclear translocation. As a consequence, γ-secretase inhibitors prevent the transcriptional activation of NOTCH1 target genes through the suppression of the MAML (Mastermind-like) and CSL (CBF1, Suppressor of Hairless, Lag-1) transcription factors.
Paper: Druggable Molecular Pathways in Chronic Lymphocytic Leukemia. Mohammad Almasri, et al. Life (Basel). 2022 Feb;12(2):283. PMC8875960, F3
Pathway figure: Druggable Molecular Pathways in Chronic Lymphocytic Leukemia
